MNXR113063: (S)-piperazine-2-carboxamide amidohydrolase

Reaction: (S)-piperazine-2-carboxamide + H2O = (S)-piperazine-2-carboxylate + NH4(+)
Mass and charge balanced.
Compounds:
- (S)-piperazine-2-carboxamide (MNXM6022; chebi:58919), C5H12N3O, charge 1, SMILES NC(=O)[C@@H]1C[NH2+]CCN1
- H2O (WATER; mnx:WATER), H2O, charge 0, SMILES [H]O[H]
- (S)-piperazine-2-carboxylate (MNXM6023; chebi:58920), C5H10N2O2, charge 0, SMILES O=C([O-])[C@@H]1CNCC[NH2+]1
- NH4(+) (MNXM729302; chebi:28938), H4N, charge 1, SMILES [H][N+]([H])([H])[H]
EC numbers: 3.5.1.101 (L-proline amide hydrolase)

The same reaction in each source database:
- KEGG R09649 ((S)-piperazine-2-carboxamide amidohydrolase): (S)-Piperazine-2-carboxamide + H2O <=> (S)-Piperazine-2-carboxylate + Ammonia
- MetaCyc RXN-13714: (S)-piperazine-2-carboxamide + H2O => (S)-piperazine-2-carboxylate + ammonium
- Rhea 26550: (S)-piperazine-2-carboxamide + H2O = (S)-piperazine-2-carboxylate + NH4(+)
- ModelSEED rxn16492 ((S)-piperazine-2-carboxamide amidohydrolase; R09649): H2O + (S)-Piperazine-2-carboxamide = NH3 + (S)-Piperazine-2-carboxylic acid
- ModelSEED rxn45498: H2O + (S)-Piperazine-2-carboxamide = NH4+ + (S)-Piperazine-2-carboxylic acid
